A compound

[Properties]
* Formula: C34H48O8
* Exact mass: 584.3349
* Mol weight: 584.74

[Reactions]
* Avermectin B1b aglycone + S-Adenosyl-L-methionine <=> this compound + S-Adenosyl-L-homocysteine (R06479, EC 2.1.1.-)
* this compound + dTDP-L-oleandrose <=> Avermectin A1b monosaccharide + dTDP (R06498, EC 2.4.1.-)

[Pathways]
* Biosynthesis of 12-, 14- and 16-membered macrolides (map00522)
* Metabolic pathways (map01100)
* Biosynthesis of secondary metabolites (map01110)

[Modules]
* Avermectin biosynthesis, 2-methylbutanoyl-CoA/isobutyryl-CoA => 6,8a-Seco-6,8a-deoxy-5-oxoavermectin 1a/1b aglycone => avermectin A1a/B1a/A1b/B1b (M00777)

[Classification]
* Lipids > PK  Polyketides > PK04 Macrolides and lactone polyketides

Name of this compound: Avermectin A1b aglycone
KEGG compound C11964

[Cross-references]
* PubChem: 14125
* ChEBI: 29526
* NIKKAJI: J2.778.605G
